ModelSEED biochemistry: EC 1.6.3

7 reactions.

rxn04957 | NADH:oxygen oxidoreductase | NADH + O2 + H+ => NAD + H2O2 | EC 1.6.3.1, 1.6.3.3; KEGG R07171; MetaCyc RXN-10745, RXN-14691; Rhea 11264, 11265, 11266, 11267; also called NAD(P)H oxidase; NAD(P)H:oxygen oxidoreductase; NADPH oxidase; THOX2
rxn04958 | NADPH:oxygen oxidoreductase | NADPH + O2 + H+ => NADP + H2O2 | EC 1.6.3.1; KEGG R07172; MetaCyc RXN-10745; Rhea 11260, 11261, 11262, 11263; also called NAD(P)H oxidase; NAD(P)H:oxygen oxidoreductase; NADPH oxidase; THOX2
rxn21096 | p138tox | O2 + H+ + NADH-P-OR-NOP <=> H2O2 + NAD-P-OR-NOP | EC 1.6.3.1; MetaCyc RXN-10745; also called NAD(P)H oxidase; NAD(P)H:oxygen oxidoreductase; NADPH oxidase; THOX2
rxn13771 | rxn13771 | 2 NADH + O2 + 2 H+ => 2 H2O + 2 NAD | EC 1.6.3.2, 1.6.3.4; KEGG R10517; MetaCyc RXN-14692; Rhea 37799, 37800, 37801, 37802; also called NADH:oxygen oxidoreductase (H2O-forming)
rxn45151 | unnamed reaction | O2 + 2 H+ + 2 NADH-P-OR-NOP <=> 2 H2O + 2 NAD-P-OR-NOP | EC 1.6.3.2; MetaCyc RXN-14690
rxn40383 | NADH:oxygen oxidoreductase (H2O2-forming, epimerising) | O2 + H+ + alpha-NADH => NAD + H2O2 | EC 1.6.3.5; KEGG R10635
rxn41671 | unnamed reaction | O2 + H+ + 1,6-dihydro-beta-NADP => NADP + H2O2 | EC 1.6.3.5; MetaCyc RXN-16773; Rhea 48000, 48001, 48002, 48003